Ligand: N-α-methylhistamine
Type: synthetic organic

Targets:
1. H3 receptor [Hrh3] (agonist, full agonist; pKi 9.0; mouse; PMID 12706455)
2. H4 receptor [HRH4] (agonist, full agonist; pKi 6.8-7.2; human; PMID 11181941, 11179436)